Pathway: menaquinone biosynthesis
Organism: Salmonella paratyphi A (strain AKU_12601)

Class: Quinol/quinone metabolism

Member: o-succinylbenzoate synthase, gene menC (SSPA0521), UniProt B5BCN9, EC 4.2.1.113
  (1R,6R)-6-hydroxy-2-succinyl-cyclohexa-2,4-diene-1-carboxylate = 2-succinylbenzoate + H2O [RHEA:10196]
  Cofactors: a divalent metal cation
  Evidence for the pathway: by sequence model
Member: 2-succinyl-5-enolpyruvyl-6-hydroxy-3-cyclohexene-1-carboxylate synthase, gene menD (SSPA0518), UniProt B5BCN6, EC 2.2.1.9
  isochorismate + 2-oxoglutarate + H(+) = 5-enolpyruvoyl-6-hydroxy-2-succinyl-cyclohex-3-ene-1-carboxylate + CO2 [RHEA:25593]
  Cofactors: Mg(2+), Mn(2+), thiamine diphosphate
  Evidence for the pathway: by sequence model
Member: 2-succinyl-6-hydroxy-2,4-cyclohexadiene-1-carboxylate synthase, gene menH (SSPA0519), UniProt B5BCN7, EC 4.2.99.20
  5-enolpyruvoyl-6-hydroxy-2-succinyl-cyclohex-3-ene-1-carboxylate = (1R,6R)-6-hydroxy-2-succinyl-cyclohexa-2,4-diene-1-carboxylate + pyruvate [RHEA:25597]
  Evidence for the pathway: by sequence model

Sub-pathway: menaquinol from 1,4-dihydroxy-2-naphthoate
Step 2 of 2: Ubiquinone/menaquinone biosynthesis C-methyltransferase UbiE, gene ubiE (SSPA3549), UniProt B5BIX9, EC 2.1.1.163, 2.1.1.201
  a 2-demethylmenaquinol + S-adenosyl-L-methionine = a menaquinol + S-adenosyl-L-homocysteine + H(+) [RHEA:42640]
  a 2-methoxy-6-(all-trans-polyprenyl)benzene-1,4-diol + S-adenosyl-L-methionine = a 5-methoxy-2-methyl-3-(all-trans-polyprenyl)benzene-1,4-diol + S-adenosyl-L-homocysteine + H(+) [RHEA:28286]
  Function: Methyltransferase required for the conversion of demethylmenaquinol (DMKH2) to menaquinol (MKH2) and the conversion of 2-polyprenyl-6-methoxy-1,4-benzoquinol (DDMQH2) to 2-polyprenyl-3-methyl-6-methoxy-1,4-benzoquinol (DMQH2).
  Evidence for the pathway: by sequence model
